protein citrullination

Organisms with evidence: Homo sapiens, Porphyromonas gingivalis
Source: MetaCyc

Identifier: PWY-4921
Pathway class: Modification of Amino Acid Within Proteins; L-citrulline Biosynthesis
Expected taxonomic range: Bacteroidetes/Chlorobi group; Metazoa

Reactions in order:
1. a [protein]-L-arginine + H2O => a [protein]-L-citrulline + ammonium (EC 3.5.3.15; PROTEIN-ARGININE-DEIMINASE-RXN)
   enzyme: peptidylarginine deiminase [Homo sapiens], encoded by PADI2 (Q9Y2J8), PADI4 (Q9UM07), PADI1 (Q9ULC6), PADI3 (Q9ULW8); cofactors: Ca2+
   enzyme: peptidylarginine deiminase, gene not recorded; cofactors: a flavin; inhibited by thiocitrulline, leupeptin, thiourea
   enzyme: peptidylarginine deiminase [Homo sapiens], encoded by PADI6 (Q6TGC4); located in cytosol
   enzyme: peptidylarginine deiminase [Porphyromonas gingivalis], encoded by 2552184; located in cytosol

Genes (6): PADI2, PADI4, PADI1, PADI6, PADI3, 2552184
